EPAS1: innate immunity interactions
Curated in InnateDB. Organism: Homo sapiens.

EGLN3 interacts with EPAS1 (physical association). pull down, PMID 17353276; affinity chromatography technology, PMID 23275444
EIF3E interacts with EPAS1 (physical association). two hybrid, PMID 17324924; anti bait coimmunoprecipitation, epithelial cell, cervical cancer cell line, PMID 17324924
EPAS1 interacts with BAX (physical association). anti bait coimmunoprecipitation, epithelial cell, cervical cancer cell line, PMID 17324924
EPAS1 interacts with EGLN1 (physical association). pull down, PMID 17353276; affinity chromatography technology, PMID 23275444; gal4 vp16 complementation, PMID 17353276
EPAS1 interacts with LDHA (physical association; LDHA dna). chromatin immunoprecipitation assay, epithelial cell, pancreatic ductal carcinoma cell, PMID 28193910
EPAS1 interacts with RAB4B (physical association). pull down, PMID 17353276